Regulon: MOCO_RNA_motif regulon
Species: Photobacterium profundum SS9
Database: RegPrecise 3
Biological process: Molybdopterin biosynthesis; Molybdenum homeostasis
Effector: Molybdenum
Regulator family: RF01055
Regulog: MOCO_RNA_motif - Vibrionales
Regulator type: RNA regulatory element
Size: 4 genes in 1 operons
Method: comparative genomics reconstruction; positions are relative to the first gene's start codon

Regulated operons:
- moaA-moaC-moaD-moaE. Element: AGCTGCCATAACTCC... at -140 (score 86.6). Genes: moaA (PBPRA1124): Molybdenum cofactor biosynthesis protein MoaA; moaC (PBPRA1125): Molybdenum cofactor biosynthesis protein MoaC; moaD (PBPRA1126): Molybdenum cofactor biosynthesis protein MoaD; moaE (PBPRA1127): Molybdenum cofactor biosynthesis protein MoaE.
